Signalling map from SPIKE. Organism: Homo sapiens.

- SIRT6 activates (+) H3C13 by deacetylation [PMID 16439206, 18337721]
- SIRT6 activates (+) H3C15 by deacetylation [PMID 16439206, 18337721]
- SIRT6 activates (+) H3-3B by deacetylation [PMID 16439206, 18337721]
- SIRT6 activates (+) H3-3A by deacetylation [PMID 16439206, 18337721]
- SIRT6 activates (+) H3C12 by deacetylation [PMID 16439206, 18337721]
- SIRT6 activates (+) H3C11 by deacetylation [PMID 16439206, 18337721]
- SIRT6 activates (+) H3C10 by deacetylation [PMID 16439206, 18337721]
- SIRT6 activates (+) H3C8 by deacetylation [PMID 16439206, 18337721]
- SIRT6 activates (+) H3C7 by deacetylation. Indirect inhibition of the nearby promoters/transcription factors NfKB activity, [PMID 16439206, 18337721]
- SIRT6 activates (+) H3C6 by deacetylation [PMID 16439206, 18337721]
- SIRT6 activates (+) H2AC7 by deacetylation [PMID 16439206, 18337721]
- SIRT6 activates (+) H3C3 by deacetylation [PMID 16439206, 18337721]
- SIRT6 activates (+) H3C2 by deacetylation [PMID 16439206, 18337721]
- SIRT6 activates (+) H3C1 by deacetylation [PMID 16439206, 18337721]
- SIRT6 activates (+) H3C14 by deacetylation [PMID 16439206, 18337721]
- APC inhibits (-) POLB [PMID 15548520, 17176113]
- APC inhibits (-) FEN1 by mrna stability [PMID 15548520, 17176113]
- ATM activates (+) TRAF6 by physical interaction [PMID 20932475]
- ATM activates (+) TDP1 by phosphorylation. Shelly [PMID 19851285]
- EP300 activates (+) WRN by acetylation [PMID 20428248]
- EP300 inhibits (-) FEN1 by acetylation [PMID 11430825]
- WRN activates (+) NEIL1 by physical interaction [PMID 17611195, 20346739]
- WRN activates (+) FEN1 by physical interaction [PMID 16326861]
- ERCC5 activates (+) PCNA by physical interaction [PMID 18079701, 19279666, 20713449]
- ERCC5 activates (+) Damage processing [PMID 12574133]
- H2O2 inhibits (-) PTEN [PMID 14532122]
- H2O2 activates (+) TRAF6 [PMID 16354686]
- PTEN inhibits (-) AKT1 by indirect [PMID 15184909]
- PTEN inhibits (-) Nuclear factor kappa-B by indirect [PMID 14729949]
- AKT1 activates (+) YBX1 by phosphorylation [PMID 15806160]
- AKT1 activates (+) Nuclear factor kappa-B by phosphorylation [PMID 15184909]
- YBX1 activates (+) NEIL2 by physical interaction [PMID 17611195]
- TRAF6 activates (+) MAP3K5 by physical interaction [PMID 17724081]
- Reactive Oxygen/Nitrogen Species/ activates (+) Damaged DNA bases [PMID 19234540]
- Reactive Oxygen/Nitrogen Species/ activates (+) APEX1 [PMID 16077024]
- TXN inhibits (-) MAP3K5 by physical interaction [PMID 17724081]
- TXN activates (+) Nuclear factor kappa-B [PMID 18786561]
- ALKBH1 inhibits (-) Damaged DNA bases [PMID 20714778]
- APLF activates (+) PARP1 by physical interaction [PMID 17396150]
- BLM activates (+) FEN1 by physical interaction [PMID 12356323, 16326861]
- CAPN1 inhibits (-) OGG1 by protein degradation [PMID 18294929]
- DNA-PK activates (+) TDP1 by phosphorylation [PMID 19851285]
- GLRX inhibits (-) MAP3K5 by physical interaction [PMID 12244106]
- Glutathione activates (+) Nuclear factor kappa-B [PMID 18586825]
- MGMT inhibits (-) Damaged DNA bases by demethylation [PMID 20714778]
- NF-Y (trimer) transcription factor activates (+) OGG1 by transcription regulation [PMID 14688259]
- POLL activates (+) A-purynic A-pyrimidinic sites [PMID 16822724]
- RPA1 activates (+) ATR by physical interaction [PMID 15743907]
- ATR activates (+) CHEK1 by phosphorylation [PMID 10859163, 10859164, 11090622, 11390642, 12766152, 12781359, 15190204, 15272308, 15279789, 16360315, 16431910]
- ATR activates (+) 911 by phosphorylation [PMID 16436514]
- ATR activates (+) TDP1 by phosphorylation. Stokes et al (Comb Lab) [PMID 20009512]
- 911 activates (+) APEX1 by physical interaction [PMID 17426133]
- 911 activates (+) MUTYH by physical interaction [PMID 18259689]
- 911 activates (+) POLB by physical interaction [PMID 15314187]
- SIRT1 activates (+) APEX1 by deacetylation [PMID 19934257]
- TOP1 activates (+) Single Strand Break [PMID 14699148]
- TREX1 activates (+) Damage processing [PMID 19617005, 20714778]
- XPC-HARD23B activates (+) TDG by physical interaction [PMID 12505994]
- XRCC1 activates (+) POLB by physical interaction [PMID 16442856]
- alkylating agents activates (+) Damaged DNA bases by mrna stability [PMID 10872450]
- Damaged DNA bases activates (+) NTHL1 by physical interaction [PMID 18978338]
- Damaged DNA bases activates (+) NEIL2 by physical interaction [PMID 18978338]
- Damaged DNA bases activates (+) NEIL1 by physical interaction [PMID 18978338]
- Damaged DNA bases activates (+) MBD4 by physical interaction [PMID 18978338]
- Damaged DNA bases activates (+) CCNO by physical interaction [PMID 18978338]
- Damaged DNA bases activates (+) NEIL3 by physical interaction [PMID 18978338]
- Damaged DNA bases activates (+) UNG by physical interaction [PMID 18978338]
- Damaged DNA bases activates (+) MUTYH by physical interaction [PMID 18978338]
- Damaged DNA bases activates (+) OGG1 by physical interaction [PMID 18978338]
- Damaged DNA bases activates (+) MPG by physical interaction [PMID 18978338]
- Damaged DNA bases activates (+) SMUG1 by physical interaction [PMID 18978338]
- Damaged DNA bases activates (+) TDG by physical interaction [PMID 18978338]
- Damaged DNA bases activates (+) A-purynic A-pyrimidinic sites by indirect [PMID 18978338]
- PARP1 inhibits (-) PARP1 by parylation [PMID 17276427]
- PARP1 activates (+) H1-6 [PMID 18927583]
- PARP1 activates (+) H1-4 [PMID 18927583]
- PARP1 activates (+) H1-3 [PMID 18927583]
- PARP1 activates (+) H1-2 [PMID 18927583]
- PARP1 activates (+) H1-5 [PMID 18927583]
- PARP1 activates (+) H1-1 [PMID 18927583]
- PARP1 activates (+) H2BC18 [PMID 1429884]
- PARP1 activates (+) H2BC21 [PMID 1429884]
- PARP1 activates (+) H2BC15 [PMID 1429884]
- PARP1 activates (+) H2BC13 [PMID 1429884]
- PARP1 activates (+) H2BC12 [PMID 1429884]
- PARP1 activates (+) H2BC11 [PMID 1429884]
- PARP1 activates (+) H2BC10 [PMID 1429884]
- PARP1 activates (+) H2BC9 [PMID 1429884]
- PARP1 activates (+) H2BC8 [PMID 1429884]
- PARP1 activates (+) H2BC7 [PMID 1429884]
- PARP1 activates (+) H2BC6 [PMID 1429884]
- PARP1 activates (+) H2BC5 [PMID 1429884]
- PARP1 activates (+) H2BC4 [PMID 1429884]
- PARP1 activates (+) H2BC1 [PMID 1429884]
- PARP1 activates (+) H2BC14 [PMID 1429884]
- PARP1 activates (+) H2BC26 [PMID 1429884]
- PARP1 activates (+) H4C15 [PMID 1429884]
- PARP1 activates (+) H4C14 [PMID 1429884]
- PARP1 activates (+) H4C13 [PMID 1429884]
- PARP1 activates (+) H4C12 [PMID 1429884]
- PARP1 activates (+) H4C11 [PMID 1429884]
- PARP1 activates (+) H4C9 [PMID 1429884]
- PARP1 activates (+) H4C8 [PMID 1429884]
- PARP1 activates (+) H4C5 [PMID 1429884]
- PARP1 activates (+) H4C4 [PMID 1429884]
- PARP1 activates (+) H4C3 [PMID 1429884]
- PARP1 activates (+) H4C2 [PMID 1429884]
- PARP1 activates (+) H4C1 [PMID 1429884]
- PARP1 activates (+) H4C6 [PMID 1429884]
- PARP1 activates (+) H4C16 [PMID 1429884]
- PARP1 activates (+) H2AZ2 [PMID 1429884]
- PARP1 activates (+) H2AJ [PMID 1429884]
- PARP1 activates (+) H2AB3 [PMID 1429884]
- PARP1 activates (+) MACROH2A2 [PMID 1429884]
- PARP1 activates (+) H2AB2 [PMID 1429884]
- PARP1 activates (+) H2AB1 [PMID 1429884]
- PARP1 activates (+) H2AZ1 [PMID 1429884]
- PARP1 activates (+) H2AC1 [PMID 1429884]
- PARP1 activates (+) H2AX [PMID 1429884]
- PARP1 activates (+) MACROH2A1 [PMID 1429884]
- PARP1 activates (+) H3C13 [PMID 1429884]
- PARP1 activates (+) H3C15 [PMID 1429884]
- PARP1 activates (+) H3-3B [PMID 1429884]
- PARP1 activates (+) H3-3A [PMID 1429884]
- PARP1 activates (+) H3C12 [PMID 1429884]
- PARP1 activates (+) H3C11 [PMID 1429884]
- PARP1 activates (+) H3C10 [PMID 1429884]
- PARP1 activates (+) H3C8 [PMID 1429884]
- PARP1 activates (+) H3C7 [PMID 1429884]
- PARP1 activates (+) H3C6 [PMID 1429884]
- PARP1 activates (+) H2AC7 [PMID 1429884]
- PARP1 activates (+) H3C3 [PMID 1429884]
- PARP1 activates (+) H3C2 [PMID 1429884]
- PARP1 activates (+) H3C1 [PMID 1429884]
- PARP1 activates (+) H3C14 [PMID 1429884]
- APEX1 inhibits (-) PTH by transcription regulation [PMID 14633989]
- APEX1 activates (+) NTHL1 [PMID 18259689]
- APEX1 activates (+) NEIL2 [PMID 18259689]
- APEX1 activates (+) NEIL1 [PMID 18259689]
- APEX1 activates (+) MBD4 [PMID 18259689]
- APEX1 activates (+) CCNO [PMID 18259689]
- APEX1 activates (+) NEIL3 [PMID 18259689]
- APEX1 activates (+) UNG [PMID 18259689]
- APEX1 activates (+) MUTYH [PMID 18259689]
- APEX1 activates (+) OGG1 [PMID 18259689]
- APEX1 activates (+) MPG [PMID 18259689]
- APEX1 activates (+) SMUG1 [PMID 18259689]
- APEX1 activates (+) TDG [PMID 18259689]
- APEX1 activates (+) AP-1 JUN:FOS [PMID 18786561]
- APEX1 activates (+) FOS by physical interaction [PMID 19180539]
- APEX1 activates (+) Nuclear factor kappa-B by physical interaction [PMID 19180539, 19737086]
- APEX1 activates (+) TP53 by physical interaction [PMID 19180539, 19737086]
- APEX1 activates (+) EGR1 by physical interaction [PMID 19180539]
- APEX1 activates (+) Hypoxia-inducible factor alpha-beta heterdimer [PMID 10671489]
- TDG activates (+) A-purynic A-pyrimidinic sites by physical interaction [PMID 20462400]
- A-purynic A-pyrimidinic sites activates (+) Single Strand Break [PMID 10872450]
- Single Strand Break activates (+) PARP1 by physical interaction [PMID 11536292, 18423806]
- Single Strand Break activates (+) Single Stranded DNA [PMID 18259689]
- Single Strand Break activates (+) End of the repair process [PMID 10872450]
- Single Strand Break activates (+) PARP2 by physical interaction [PMID 20693977]
- TP53 inhibits (-) RECQL4 by transcription regulation. By elevation of HDAC1 levels in the RECQL4 promoter [PMID 15674334]
- TP53 activates (+) CDKN1A by transcription regulation. Extracted automatically from Kegg XML filespath:hsa04110 [PMID 12748190, 19749794, 21163364]
- RECQL4 activates (+) APEX1 by mrna stability [PMID 19567405]
- RECQL4 activates (+) POLB [PMID 19567405]
- RECQL4 activates (+) FEN1 by physical interaction [PMID 19567405]
- CDKN1A inhibits (-) PCNA by physical interaction [PMID 17129767]
- CDKN1A inhibits (-) FEN1 by physical interaction [PMID 17129767]
- PCNA activates (+) DNA Polymerase delta tetramer [nucleoplasm] by physical interaction [PMID 9038370]
- FEN1 activates (+) Damage processing [PMID 19440044]
- ATR-ATRIP [nucleoplasm] consists of ATR
- PCNA-RFC consists of PCNA
- Replication Protein A consists of RPA1, RPA2
- LIG3-XRCC1 consists of LIG3, XRCC1
- single stranded DNA consists of RPA1, RPA2

Genes (116): AKT1, ALKBH1, APC, APEX1, APLF, APTX, ATM, ATR, BLM, CAPN1, CCNO, CDKN1A, CHEK1, EGR1, EP300, ERCC5, FEN1, FOS, GLRX, H1-1, H1-2, H1-3, H1-4, H1-5, H1-6, H2AB1, H2AB2, H2AB3, H2AC1, H2AC7, H2AJ, H2AX, H2AZ1, H2AZ2, H2BC1, H2BC10, H2BC11, H2BC12, H2BC13, H2BC14, H2BC15, H2BC18, H2BC21, H2BC26, H2BC4, H2BC5, H2BC6, H2BC7, H2BC8, H2BC9, H3-3A, H3-3B, H3C1, H3C10, H3C11, H3C12, H3C13, H3C14, H3C15, H3C2, H3C3, H3C6, H3C7, H3C8, H4C1, H4C11, H4C12, H4C13, H4C14, H4C15, H4C16, H4C2, H4C3, H4C4, H4C5, H4C6, H4C8, H4C9, HMGB1, LIG3, MACROH2A1, MACROH2A2, MAP3K5, MBD4, MGMT, MPG, MUTYH, NEIL1, NEIL2, NEIL3, NTHL1, OGG1, PARP1, PARP2, PCNA, POLB, POLL, PTEN, PTH, RECQL4, RPA1, RPA2, SIRT1, SIRT6, SMUG1, TDG, TDP1, TOP1, TP53, TRAF6, TREX1, TXN, UNG, WRN, XRCC1, YBX1

Map: Base Excision Repair (BER)
Base excision repair (BER) is primarily responsible for removing small, non-helix distorting base lesions from the genome.Small deoxynucleotide (dN) lesions are likely the most widespread type of damage to the DNA. Such lesions result from several chemical processes. Base deamination produces uracil from cytosine; purine dNs are prone to spontaneous hydrolysis of their N-glycosidic bond, resulting in abasic (apurinic/apyrimidinic (AP) sites; oxidation of DNA can lead to formation of many modified nucleobases; and ring nitrogens and exocyclic groups of nucleobases are sites of electrophilic addition. The core base excision repair pathway requires the function of only four proteins: DNA glycosylase, an apurinic/apyrimidinic (AP) endonuclease or AP DNA lyase, a DNA polymerase, and a DNA ligase. The initial step in BER uses DNA glycosylases, which cleave the N-glycosyl bond between the sugar and the base, thus releasing the damaged base to form AP site. In addition to catalyzing the cleavage of N-glycosydic bonds, some glycosylases are bifunctional having an additional AP lyase activity. Processing of the AP site by AP endonuclease or AP lyase resulted in a single-strand break (SSB). Accessory proteins such as poly(ADP-ribose)polymerase-1 (PARP1) and XRCC1 aid in the continuation of the repair process by the recruitment and complexes-forming with repair proteins at the SSBs, and by chromatin modification. DNA polymerase beta (POLB) catalyzed the release of the 5’-terminal deoxyribophosphate (dRP) from the incised AP site. Excision of the damaged base, leaving only a one-nucleotide gap (the appropriate “missing” nucleotide is latter inserted by a DNA polymerase) has been referred to as short-patch (SP)-BER. When the repair patch size is of 2-10 deoxynucleotides it has been referred to as long-patch (LP)-BER). In this case, several enzymes (PCNA, FEN1 and POLB and/or POLD/POLE) act together to remove a blocking terminus that resulted from specific kind of damage to the ribose-phosphates backbone, and to excise and then polymerize a short stretch of nucleotides. The final step of BER entails ligation of the remaining nick, by either LIG1 alone or LIG3–XRCC1 complex. Two additional notes: 1). APEX1 is the main AP endonuclease of the mammalians’ BER. In addition to its central role in BER it has a pleiotropic role in controlling cellular response to oxidative stress, as a transcriptional regulator of various transcription factors or to cell survival or to cell-cycle arrest (NFkB, EGR1, TP53, and HIF1). 2). XPC-RAD26B and Muts-alpha are protein complexes involved the nucleotide excision repair pathway and mismatch repair pathway respectively. It had been shown that these complexes are also involved and promote BER. | ||| | | | |